Reaction: acetate (MNXM26) [side 1] = Extracellualr Acetate (MNXM511925) [side 2]
Not balanced or not checked. Transport between compartments.
Compounds:
- acetate (MNXM26; chebi:30089), C2H3O2, charge -1, SMILES CC(=O)[O-]
- Extracellualr Acetate (MNXM511925; seedM:cpd29968)

The same reaction in each source database:
- ModelSEED: Extracellualr Acetate [outside] = Acetate [inside]

Names: JM_Cre_546

Source identifiers: ModelSEED rxn34074
MetaNetX MNXR180546
